Ligand: 13-cis-Retinoic acid
Organism: Mus musculus

Receptors in cell-cell communication lists:
- Rxra (Retinoic acid receptor RXR-alpha): listed by MEBOCOST; metabolite nuclear receptor
- Rxrb (Retinoic acid receptor RXR-beta): listed by MEBOCOST; metabolite nuclear receptor
- Rxrg (Retinoic acid receptor RXR-gamma): listed by MEBOCOST; metabolite nuclear receptor